Lipa mouse PMID:28402950
GO-CAM causal activity model. Organism: Mus musculus.

Activities in causal order:
1. activity of Lipa [PMID 28402950]
   occurs in: leukocyte [PMID 28402950]
   is causally upstream of or within step 2 (lipid metabolic process) [PMID 28402950]

2. lipid metabolic process

3. activity of Lipa [PMID 28402950]
   occurs in: macrophage [PMID 28402950]
   is causally upstream of or within step 4 (lipid metabolic process) [PMID 28402950]

4. lipid metabolic process

5. activity of Lipa [PMID 28402950]
   occurs in: lysosome [PMID 28402950]
   is causally upstream of or within step 6 (lipid metabolic process) [PMID 28402950]

6. lipid metabolic process

7. activity of Lipa [PMID 28402950]
   occurs in: macrophage [PMID 28402950]
   is causally upstream of or within step 8 (lipid biosynthetic process) [PMID 28402950]

8. lipid biosynthetic process

9. activity of Lipa [PMID 28402950]
   occurs in: macrophage [PMID 28402950]

10. activity of Lipa [PMID 28402950]
   occurs in: neutrophil [PMID 28402950]

11. activity of Lipa [PMID 28402950]
   is causally upstream of or within acute inflammatory response [PMID 28402950]

12. activity of Lipa [PMID 28402950]
   is causally upstream of or within step 13 (lipid biosynthetic process) [PMID 28402950]

13. lipid biosynthetic process

Gene products: Lipa